The Reovirus Viroporin VP10 (RVP10) Family (TC 1.A.92)
======================================================

Transporter Classification Database family. Class 1: Channels/Pores; subclass 1.A: α-Type Channels. 3 transport systems.

1.A.92.1.1  Scylla serrata reovirus of 323 aas and 2 N-terminal TMSs, p35 or VP10, encoded by the S10 gene. This proposed viroporin seems to transport ions in a channel-type mechanism (Zhang et al. 2015). This putative viroporin interacts with host proteins (Yuan et al. 2017).
  Example: p35 of Scylla serrata reovirus
  Substrates: molecule
  Protein: H9NEV2 - Uncharacterized protein - Scylla serrata reovirus SZ-2007 - 1 TMS

1.A.92.1.2  Uncharaterized protein of 323 aas and 2 or 3 N-terminal TMSs.
  Example: UP of Eriocheir sinensis reovirus
  Protein: AEA30101 - AEA30101.1 hypothetical protein - Callinectes sapidus reovirus - 1 TMS

1.A.92.1.3  VP10 of 340 aas and 2 or 3 N-terminal TMSs. This protein is 73% identical to 1.A.92.1.2.
  Example: VP10 of Eriocheir sinensis reovirus
  Protein: YP_009665166.1 - VP10 - Eriocheir sinensis reovirus - 3 TMS